Mechanisms underlying DAC-paracetamol interaction
The anti-tumour activity of DNA methylation inhibitor 5-aza-2′-deoxycytidine is enhanced by the common analgesic paracetamol through induction of oxidative stress. Hannah J. Gleneadie, et al. Cancer Lett. 2021 Mar 31;501:172-186. PMC7845757, F7

Mechanisms underlying DAC-paracetamol interaction. Arachidonic acid (AA) is metabolized to eicosanoids through COX, LOX, and cytochrome P450 monooxygenase pathways. In addition to DAC limiting cancer cell growth through either activation of tumour suppressor genes (TSGs) or viral mimicry (1), it inadvertently activates COX-2 PGE2pathway (2), which is contradicted by paracetamol. DAC also upregulates CYP2E1 which, in the presence of paracetamol, leads to glutathione depletion and ROS accumulation, both enhanced by combined treatment (3). Our preliminary data also indicate that DAC potentially downregulates transcription of genes involved in antioxidant and thioredoxin responses, preventing cancer cells from developing adaptation to oxidative stress and protection from oxidative damage. In addition, GSH depletion has the potential to limit the production of LOX pathway metabolites dependent on GSH transferases.

Possible Homo sapiens genes, matched automatically to the figure's text: CYP2E1, MT-CO2, LOX
